7-cyano-7-deazaguanine biosynthesis in Xanthomonas campestris pv. campestris (strain 8004)

Class: Purine metabolism

Member: 7-cyano-7-deazaguanine synthase, gene queC (XC_1145), UniProt Q4UXK8, EC 6.3.4.20
  7-carboxy-7-carbaguanine + NH4(+) + 2 ATP => 7-cyano-7-carbaguanine + 2 AMP + 2 diphosphate + 2 H(+) [RHEA:27982]
  7-carboxy-7-carbaguanine + ATP + H(+) => 7-carboxyadenylyl-7-carbaguanine + diphosphate [RHEA:85175]
  7-carboxyadenylyl-7-carbaguanine + NH4(+) => 7-amido-7-carbaguanine + AMP + 2 H(+) [RHEA:85179]
  7-amido-7-carbaguanine + ATP => 7-iminomethyladenylyl-7-carbaguanine + diphosphate [RHEA:85183]
  7-iminomethyladenylyl-7-carbaguanine => 7-cyano-7-carbaguanine + AMP + H(+) [RHEA:85187]
  Cofactors: Zn(2+)
  Evidence for the pathway: by sequence model
